Pathway figure: Anti-inflammatory response initiated downstream of the IL-10R
Paper: Biology and therapeutic potential of interleukin-10. Margarida Saraiva, et al. J Exp Med. 2020 Jan 6;217(1):e20190418. PMC7037253, Figure 2
Possible Homo sapiens genes, matched automatically to the figure's text: IL19, IL24, OSM, LIF, HGF, IL10RA, TYK2, STAT3, STAT1, GSK3B, SOCS3, DDIT4, BCL3, ETV3, NFIL3, SBNO2, ZFP36, HMOX1

Caption: The anti-inflammatory response initiated downstream of the IL-10R. Binding of IL-10 to its receptor activates a major JAK1-TYK2-STAT3 signaling cascade, which culminates with the induction of the STAT3-mediated anti-inflammatory response. The STAT3 transcriptional reprogramming results in a number of molecules that include transcriptional repressors, chromatin modifiers, and post-transcriptional or post-translational regulators. Together, these molecules will limit the inflammatory response induced for example downstream of PRR activation. Recently, IL-10 has been shown to modulate the transcription of several metabolic regulators, including DDIT4, in a STAT3-dependent way. As DDIT4 is a regulator of mTORC, the IL-10R signaling limits the glycolytic flux downstream of TLR4 activation, which in turn controls the inflammatory response of the macrophage. In addition to the JAK-STAT3 pathway, STAT1, STAT5, and the PI3K-Akt cascade have also been reported to mediate IL-10 responses. The metabolic regulator AMPK has been reported to activate the PI3K-Akt-mTORC cascade, but also STAT3, in response to IL-10. STAT3 is moreover activated downstream of receptors for other IL-10 family cytokines, IL-6, and a number of other cytokines and growth factors. How the cell distinguishes the anti- from the pro-inflammatory reprogramming downstream of STAT3 activation is not fully understood, but the IL-10–induced SOCS3 has been reported to play an important role by blocking STAT3 at least downstream of the IL-6R, but not of the IL-10R. DUSP, dual-specifity phosphatase; Gsk3β, glycogen synthase kinase 3β; Sbno2, protein strawberry notch 2; TTP, tristetraprolin.
